Pathway figure: Exercise or Dietotherapy Is Not Better than Returning to a Regular Diet to Rebuild Lipid Homeostasis of Rats
Paper: Exercise or Dietotherapy Is Not Better than Returning to a Regular Diet to Rebuild Lipid Homeostasis of Rats. Yuan Yang, et al. Biomed Res Int. 2021;2021:3047437. PMC8500750, F1

Caption: Balance of blood lipid metabolism and corresponding interventions. Exogenous and endogenous lipids maintain blood lipid levels. Excessive fat intake needs to accelerate the metabolism and limit the synthetic lipids in vivo to restore the balance of blood lipids. The process involves the coordination of multiple organs: ① excessive fatty acids (FA) in adipose tissue need to be metabolized through the liver and bile, ② reducing insulin-mediated glucide (Glu) converses to excessive TG, and ③ reducing the synthesis of TG and T-CHO in liver. Excessive T-CHO will come to the heart from blood circulation and cause serious cardiovascular diseases. There are two ways to regulate the abnormal lipid metabolism. One is a therapeutic diet that blocks dyslipidemia from exogenous sources. The other way is to exert biological effects on the corresponding pathway and regulate lipid metabolism in vivo by exercise, drugs, functional supplements, and so on.
